# Methaqualone (JAN/USAN/INN)
KEGG drug D00557

## Properties
Formula: C16H14N2O
Exact mass: 250.1106
Mol weight: 250.29

## Efficacy
Sedative-hypnotic

## Interactions
Drug interaction

## Class
Neuropsychiatric agent
DG01567  GABA-A receptor agonist

## Classification
Anatomical Therapeutic Chemical (ATC) classification > N NERVOUS SYSTEM > N05 PSYCHOLEPTICS > N05C HYPNOTICS AND SEDATIVES > N05CM Other hypnotics and sedatives > N05CM01 Methaqualone
Drug groups > Neuropsychiatric agent > DG01567  GABA-A receptor agonist
Narcotics and psychotropics in Japan [br08308.html] > Psychotropics by Cabinet order Article 3 (78 substances)

## Comment
Same as: C07560
ATC code: N05CM01

## Cross-references
CAS: 72-44-6
PubChem: 7847623
PDB-CCD: A1ADG[PDBj]
LigandBox: D00557
NIKKAJI: J1.427C
